Understanding the Role of Estrogen Receptor Status in PRODH/POX-Dependent Apoptosis/Survival in Breast Cancer Cells
Understanding the Role of Estrogen Receptor Status in PRODH/POX-Dependent Apoptosis/Survival in Breast Cancer Cells. Sylwia Lewoniewska, et al. Biology (Basel). 2021 Dec;10(12):1314. PMC8698543, F3

Intrinsic and extrinsic apoptotic pathway. THANK—TNF family receptor; LT—lymphotoxin; FasL—Fas Ligand; TRAIL—TNF-related apoptosis-inducing ligand; VEGI—Vascular Endothelial Growth Inhibitor; TNF—tumor necrosis factor; DISC—Death-inducing signaling complex; FADD—Fas-associated protein with death domain); TRADD—tumor necrosis factor receptor type 1-associated DEATH domain protein; p53—tumor protein p53; APAF-1—apoptotic protease activating factor-1; ROS—reactive oxygen species; Bax, Bak, Bid, Bim—proapoptotic BCL-family proteins; tBID—truncated BID.

Candidate Homo sapiens genes, from OCR of the figure and alias matching: TNF, FADD, TRADD, FAS, BID, BAX
